Protein: MECP2 (methyl-CpG binding protein 2)
Species: Homo sapiens
Database: PhosphoSitePlus regulatory sites
Protein type: Transcription, coactivator/corepressor
UniProt: P51608

Modified sites with a known effect (4):
- S80 phosphorylation: AVPEASAsPKQRRSI | function: molecular association, regulation | process: apoptosis, altered; transcription, altered | protein binding: YB-1 (induced); SMC3 (induced) | note: Phosphorylation of S80 and S229 leads to activation and repression of EGR2 expression. Phosphorylated S80 interacts with YB-1 in RNA dependent manner | PMID 19820693; 22615490
- Y120 phosphorylation: SGRSAGKyDVYLINP | domain MBD | function: molecular association, regulation; intracellular localization; protein conformation | process: cell cycle regulation; cell motility, inhibited | other binding: DNA (disrupted) | note: localized to the centrosome, colocalized with gamma-tubuliin and pericentrin | PMID 25527496; 29428602
- S229 phosphorylation: VKMPFQTsPGGKAEG | function: molecular association, regulation | process: transcription, induced; transcription, altered | protein binding: YB-1 (induced); SIN3A (induced); HP1 alpha (induced); SMC3 (induced) | note: Induces RET expression; Phosphorylation of S80 and S229 leads to activation and repression of EGR2 expression. Phosphorylated S80 interacts with YB-1 in RNA dependent manner | PMID 22615490
- S423 phosphorylation: EKMPRGGsLESDGCP | function: molecular association, regulation | process: neural plasticity; RNA splicing, altered | other binding: DNA (disrupted) | PMID 32944000; 35767654
